An enzyme

Reaction
- (4-hydroxyphenyl)ethan-1-one + NADPH + H+ + O2 = 4-hydroxyphenyl acetate + NADP+ + H2O

Reactions in KEGG
- 4'-Hydroxyacetophenone + NADPH + H+ + Oxygen <=> 4-Hydroxyphenyl acetate + NADP+ + H2O (R06892)

Substrates
- (4-hydroxyphenyl)ethan-1-one; NADPH; H+; O2

Products
- 4-hydroxyphenyl acetate; NADP+; H2O

Pathways
- Bisphenol degradation (map00363)
- Metabolic pathways (map01100)
- Microbial metabolism in diverse environments (map01120)

The enzyme described above: 4-hydroxyacetophenone monooxygenase
EC 1.14.13.84
Class: Oxidoreductases > Acting on paired donors, with incorporation or reduction of molecular oxygen > With NADH or NADPH as one donor, and incorporation of one atom of oxygen into the other donor
Systematic name: (4-hydroxyphenyl)ethan-1-one,NADPH:oxygen oxidoreductase (ester-forming)
Also called: HAPMO

Comment
- Contains FAD. The enzyme from Pseudomonas fluorescens ACB catalyses the conversion of a wide range of acetophenone derivatives. Highest activity occurs with compounds bearing an electron-donating substituent at the para position of the aromatic ring [1]. In the absence of substrate, the enzyme can act as an NAD(P)H oxidase (EC 1.6.3.1).

Orthologs
- 4-hydroxyacetophenone monooxygenase (hapE, K14520)

History
- EC 1.14.13.84 created 2004

References
- Kamerbeek NM et al. 4-Hydroxyacetophenone monooxygenase from Pseudomonas fluorescens ACB. A novel flavoprotein catalyzing Baeyer-Villiger oxidation of aromatic compounds. Eur J Biochem 268:2547-57 (2001) PMID:11322873
- Kamerbeek NM et al. Substrate specificity and enantioselectivity of 4-hydroxyacetophenone monooxygenase. Appl Environ Microbiol 69:419-26 (2003) PMID:12514023
